Organism: Pseudomonas aeruginosa PAO1
Location: Cytoplasmic
General function: regulation of transcription, DNA-templated
Specific function: sequence-specific DNA binding transcription factor activity

Protein: probable transcriptional regulator (PA0207)